Biotin biosynthesis in Methanococcus maripaludis (strain C5 / ATCC BAA-1333)

Class: Cofactor biosynthesis

Sub-pathway: biotin from 7,8-diaminononanoate
Step 2 of 2: Biotin synthase, gene bioB (MmarC5_0353), UniProt A4FWU0, EC 2.8.1.6
  (4R,5S)-dethiobiotin + (sulfur carrier)-SH + 2 reduced [2Fe-2S]-[ferredoxin] + 2 S-adenosyl-L-methionine = (sulfur carrier)-H + biotin + 2 5'-deoxyadenosine + 2 L-methionine + 2 oxidized [2Fe-2S]-[ferredoxin] [RHEA:22060]
  Cofactors: [4Fe-4S] cluster, [2Fe-2S] cluster
  Evidence for the pathway: by sequence model
